ift74 (ZFIN:ZDB-GENE-040718-81)
GO-CAM causal activity model. Organism: Danio rerio.

Annotated activities:
- ift74 acts causally upstream of or within gastrulation [mutant phenotype: PMID 27486776]
- ift74 acts causally upstream of or within pronephric proximal tubule development [mutant phenotype: PMID 27486776]